Pathway: biotin biosynthesis
Organism: Bacteroides thetaiotaomicron (strain ATCC 29148 / DSM 2079 / JCM 5827 / CCUG 10774 / NCTC 10582 / VPI-5482 / E50)

Class: Cofactor biosynthesis

Member: Malonyl-[acyl-carrier protein] O-methyltransferase, gene bioC (BT_1445), UniProt Q8A7S9, EC 2.1.1.197
  malonyl-[ACP] + S-adenosyl-L-methionine = malonyl-[ACP] methyl ester + S-adenosyl-L-homocysteine [RHEA:17105]
  Evidence for the pathway: by sequence model

Sub-pathway: 7,8-diaminononanoate from 8-amino-7-oxononanoate (SAM route)
Step 1 of 1: Biotin biosynthesis bifunctional protein BioAB, gene bioB (BT_1442), UniProt Q8A7T2, EC 2.8.1.6, 2.6.1.62
  (4R,5S)-dethiobiotin + (sulfur carrier)-SH + 2 reduced [2Fe-2S]-[ferredoxin] + 2 S-adenosyl-L-methionine = (sulfur carrier)-H + biotin + 2 5'-deoxyadenosine + 2 L-methionine + 2 oxidized [2Fe-2S]-[ferredoxin] [RHEA:22060]
  (8S)-8-amino-7-oxononanoate + S-adenosyl-L-methionine = S-adenosyl-4-methylsulfanyl-2-oxobutanoate + (7R,8S)-7,8-diammoniononanoate [RHEA:16861]
  Cofactors: [4Fe-4S] cluster, [2Fe-2S] cluster, pyridoxal 5'-phosphate
  Function: Catalyzes two activities which are involved in the biotine biosynthesis: the conversion of dethiobiotin (DTB) to biotin by the insertion of a sulfur atom into dethiobiotin via a radical-based mechanism, and the transfer of the alpha-amino group from S-adenosyl-L-methionine (SAM) to 7-keto-8-aminopelargonic acid (KAPA) to form 7,8-diaminopelargonic acid (DAPA).

Sub-pathway: biotin from 7,8-diaminononanoate
Step 2 of 2: Biotin biosynthesis bifunctional protein BioAB, gene bioB (BT_1442), UniProt Q8A7T2, EC 2.8.1.6, 2.6.1.62
  (4R,5S)-dethiobiotin + (sulfur carrier)-SH + 2 reduced [2Fe-2S]-[ferredoxin] + 2 S-adenosyl-L-methionine = (sulfur carrier)-H + biotin + 2 5'-deoxyadenosine + 2 L-methionine + 2 oxidized [2Fe-2S]-[ferredoxin] [RHEA:22060]
  (8S)-8-amino-7-oxononanoate + S-adenosyl-L-methionine = S-adenosyl-4-methylsulfanyl-2-oxobutanoate + (7R,8S)-7,8-diammoniononanoate [RHEA:16861]
  Cofactors: [4Fe-4S] cluster, [2Fe-2S] cluster, pyridoxal 5'-phosphate
  Function: Catalyzes two activities which are involved in the biotine biosynthesis: the conversion of dethiobiotin (DTB) to biotin by the insertion of a sulfur atom into dethiobiotin via a radical-based mechanism, and the transfer of the alpha-amino group from S-adenosyl-L-methionine (SAM) to 7-keto-8-aminopelargonic acid (KAPA) to form 7,8-diaminopelargonic acid (DAPA).
